Left side:
- 1-acyl-sn-glycero-3-phospho-(1'-sn-glycerol) [1-acyl-sn-glycero-3-phospho-(1'-sn-glycerol)(1−)]: CHEBI:64840; formula C7H13O9PR, charge -1; SMILES *C(=O)OC[C@@H](O)COP(=O)([O-])OC[C@@H](O)CO
- hexadecanoyl-CoA [palmitoyl-CoA(4−)]: CHEBI:57379; formula C37H62N7O17P3S, charge -4; SMILES CCCCCCCCCCCCCCCC(=O)SCCNC(=O)CCNC(=O)[C@H](O)C(C)(C)COP(=O)([O-])OP(=O)([O-])OC[C@H]1O[C@@H](n2cnc3c(N)ncnc32)[C@H](O)[C@@H]1OP(=O)([O-])[O-]
Right side:
- 1-acyl-2-hexadecanoyl-sn-glycero-3-phospho-(1'-sn-glycerol) [1-acyl-2-palmitoyl-sn-glycero-3-phospho-(1'-sn-glycerol)(1−)]: CHEBI:75280; formula C23H43O10PR, charge -1; SMILES *C(=O)OC[C@H](COP(=O)([O-])OC[C@@H](O)CO)OC(=O)CCCCCCCCCCCCCCC
- CoA [coenzyme A(4−)]: CHEBI:57287; formula C21H32N7O16P3S, charge -4; SMILES CC(C)(COP(=O)([O-])OP(=O)([O-])OC[C@H]1O[C@@H](n2cnc3c(N)ncnc32)[C@H](O)[C@@H]1OP(=O)([O-])[O-])[C@@H](O)C(=O)NCCC(=O)NCCS
Reaction SMILES (left to right): *C(=O)OC[C@@H](O)COP(=O)([O-])OC[C@@H](O)CO.CCCCCCCCCCCCCCCC(=O)SCCNC(=O)CCNC(=O)[C@H](O)C(C)(C)COP(=O)([O-])OP(=O)([O-])OC[C@H]1O[C@@H](N2C=NC3=C2N=CN=C3N)[C@H](O)[C@@H]1OP(=O)([O-])[O-]>>*C(=O)OC[C@H](COP(=O)([O-])OC[C@@H](O)CO)OC(=O)CCCCCCCCCCCCCCC.CC(C)(COP(=O)([O-])OP(=O)([O-])OC[C@H]1O[C@@H](N2C=NC3=C2N=CN=C3N)[C@H](O)[C@@H]1OP(=O)([O-])[O-])[C@@H](O)C(=O)NCCC(=O)NCCS
Status: approved, chemically balanced.

Enzymes curated in Swiss-Prot (4 proteins, 4 organisms):
- Rattus norvegicus (Rat): Lpcat1, Lysophosphatidylcholine acyltransferase 1 (Q1HAQ0; physiological direction left-to-right; experimental; PMID:16864775)
- Danio rerio (Zebrafish) (Brachydanio rerio): lpcat1, Lysophosphatidylcholine acyltransferase 1 (Q1LWG4; physiological direction left-to-right; by similarity)
- Homo sapiens (Human): LPCAT1, Lysophosphatidylcholine acyltransferase 1 (Q8NF37; physiological direction left-to-right; by similarity)
- Mus musculus (Mouse): Lpcat1, Lysophosphatidylcholine acyltransferase 1 (Q3TFD2; physiological direction left-to-right; by similarity)

Literature: PMID:16864775

These participants make up RHEA:37807: 1-acyl-sn-glycero-3-phospho-(1'-sn-glycerol) + hexadecanoyl-CoA = 1-acyl-2-hexadecanoyl-sn-glycero-3-phospho-(1'-sn-glycerol) + CoA
Specific form of: 1-acyl-sn-glycero-3-phospho-(1'-sn-glycerol) + an acyl-CoA = a 1,2-diacyl-sn-glycero-3-phospho-(1'-sn-glycerol) + CoA (RHEA:33203)
General form of 1 reaction(s):
- 1-hexadecanoyl-sn-glycero-3-phospho-(1'-sn-glycerol) + hexadecanoyl-CoA = 1,2-dihexadecanoyl-sn-glycero-3-phospho-(1'-sn-glycerol) + CoA (RHEA:35851)
